MYH7B: pathway-derived functional interactions
Reactome functional interaction network. Organism: Homo sapiens.

- MYH7B is acted on by [catalysis] NFATC1, NFATC2, NFATC3, NFATC4.
- MYH7B is functionally linked, without direction, to [same complex, shared input] ACTA1, ACTA2, ACTB, ACTBL2, ACTC1, ACTG1, ACTG2, ACTR1A, ACTR1B.